Curated chemical-gene interactions, Comparative Toxicogenomics Database
Organism: Rattus norvegicus

Effects on cell and tissue processes:
- the compound results in decreased cardiac muscle contraction, in Heart Atria (PMID 14594195)

Compound: mebudipine (MeSH C110812)
